Malondialdehyde
Aquarana catesbeiana, Comparative Toxicogenomics Database, MeSH D008315

Effects on cell and tissue processes:
- [cyanoginosin LR results in increased detection of oxidative stress] which results in increased abundance of Malondialdehyde, in Intestines (PMID 34863901)
- [cyanoginosin LR affects lipid catabolic process] which results in increased abundance of Malondialdehyde, in Intestines (PMID 34863901)
